Reaction: H+ + NADPH + Ethyl 4-chloro-3-oxobutanoate <-> NADP+ + (S)-Ethyl 4-chloro-3-hydroxybutanoate (SABIO-RK)

Candida magnoliae: carbonyl reductase (NADPH) (EC 1.1.1.184).
  - Ethyl 4-chloro-3-oxobutanoate + NADPH + H+ => (S)-Ethyl 4-chloro-3-hydroxybutanoate + NADP+; rate law Michaelis-Menten; pH 7, 37 °C; Km(NADPH) 1.67e-05 M, concentration(Ethyl 4-chloro-3-oxobutanoate) 0.002 M
Candida magnoliae: carbonyl reductase (NADPH) (EC 1.1.1.184), crs1 (Q9C4B3). Source: Purification and characterization of NADPH-dependent carbonyl reductase, involved in stereoselective reduction of ethyl 4-chloro-3-oxobutanoate, from Candida magnoliae (PMID 9532783).
  - H+ + Ethyl 4-chloro-3-oxobutanoate + NADPH => (S)-Ethyl 4-chloro-3-hydroxybutanoate + NADP+; rate law Michaelis-Menten; pH 7, 37 °C; concentration(Ethyl 4-chloro-3-oxobutanoate) 0.002 M, Vmax 0.0045 mol s^-1 g^-1, Km(Ethyl 4-chloro-3-oxobutanoate) 0.0046 M, concentration(NADPH) 0.00032 M